Organism: Chlamydia trachomatis serovar L2b (strain UCH-1/proctitis)

Sub-pathway: 5-aminolevulinate from L-glutamyl-tRNA(Glu)
Step 1 of 2: Glutamyl-tRNA reductase, gene hemA (CTLon_0031), UniProt B0BAB7, EC 1.2.1.70
  (S)-4-amino-5-oxopentanoate + tRNA(Glu) + NADP(+) = L-glutamyl-tRNA(Glu) + NADPH + H(+) [RHEA:12344]
  Function: Catalyzes the NADPH-dependent reduction of glutamyl-tRNA(Glu) to glutamate 1-semialdehyde (GSA).
  Evidence for the pathway: by sequence model
Step 2 of 2: Glutamate-1-semialdehyde 2,1-aminomutase, gene hemL (CTLon_0457), UniProt B0BBJ0, EC 5.4.3.8
  (S)-4-amino-5-oxopentanoate = 5-aminolevulinate [RHEA:14265]
  Cofactors: pyridoxal 5'-phosphate
  Location: Cytoplasm
  Evidence for the pathway: by sequence model

Sub-pathway: coproporphyrinogen-III from 5-aminolevulinate
Step 4 of 4: Uroporphyrinogen decarboxylase, gene hemE (CTLon_0116), UniProt B0BAK2, EC 4.1.1.37
  uroporphyrinogen III + 4 H(+) = coproporphyrinogen III + 4 CO2 [RHEA:19865]
  Location: Cytoplasm
  Function: Catalyzes the decarboxylation of four acetate groups of uroporphyrinogen-III to yield coproporphyrinogen-III.
  Evidence for the pathway: by sequence model

Pathway: protoporphyrin-IX biosynthesis (porphyrin-containing compound metabolism) in Chlamydia trachomatis serovar L2b (strain UCH-1/proctitis).
